An enzyme

Reaction
* an acyl-[acyl-carrier protein] + a malonyl-[acyl-carrier protein] = a 3-oxoacyl-[acyl-carrier protein] + CO2 + an [acyl-carrier protein]

Reactions in KEGG
* Acyl-[acyl-carrier protein] + Malonyl-[acyl-carrier protein] <=> 3-Oxoacyl-[acyl-carrier protein] + CO2 + Acyl-carrier protein (R02768)
* Acetyl-[acyl-carrier protein] + Malonyl-[acyl-carrier protein] <=> Acetoacetyl-[acp] + CO2 + Acyl-carrier protein (R04355)
* Dodecanoyl-[acyl-carrier protein] + Malonyl-[acyl-carrier protein] <=> 3-Oxotetradecanoyl-[acp] + CO2 + Acyl-carrier protein (R04726)
* Butyryl-[acp] + Malonyl-[acyl-carrier protein] <=> 3-Oxohexanoyl-[acp] + CO2 + Acyl-carrier protein (R04952)
* Hexanoyl-[acp] + Malonyl-[acyl-carrier protein] <=> 3-Oxooctanoyl-[acp] + CO2 + Acyl-carrier protein (R04957)
* Octanoyl-[acp] + Malonyl-[acyl-carrier protein] <=> 3-Oxodecanoyl-[acp] + CO2 + Acyl-carrier protein (R04960)
* Decanoyl-[acp] + Malonyl-[acyl-carrier protein] <=> 3-Oxododecanoyl-[acp] + CO2 + Acyl-carrier protein (R04963)
* Tetradecanoyl-[acp] + Malonyl-[acyl-carrier protein] <=> 3-Oxohexadecanoyl-[acp] + CO2 + Acyl-carrier protein (R04968)
* Hexadecanoyl-[acp] + Malonyl-[acyl-carrier protein] <=> 3-Oxostearoyl-[acp] + Acyl-carrier protein + CO2 (R07762)
* Malonyl-[acp] methyl ester + Malonyl-[acyl-carrier protein] <=> 3-Ketoglutaryl-[acp] methyl ester + CO2 + Acyl-carrier protein (R10115)
* Glutaryl-[acp] methyl ester + Malonyl-[acyl-carrier protein] <=> 3-Ketopimeloyl-[acp] methyl ester + CO2 + Acyl-carrier protein (R10119)

Substrates
* acyl-[acyl-carrier protein]; malonyl-[acyl-carrier protein]

Products
* 3-oxoacyl-[acyl-carrier protein]; CO2; [acyl-carrier protein]

Pathways
* Fatty acid biosynthesis (map00061)
* Biotin metabolism (map00780)
* Metabolic pathways (map01100)

This enzyme is beta-ketoacyl-[acyl-carrier-protein] synthase I.
EC 2.3.1.41
Class: Transferases > Acyltransferases > Transferring groups other than aminoacyl groups
Systematic name: acyl-[acyl-carrier protein]:malonyl-[acyl-carrier protein] C-acyltransferase (decarboxylating)
Also called: beta-ketoacyl-ACP synthase I; beta-ketoacyl synthetase; beta-ketoacyl-ACP synthetase; beta-ketoacyl-acyl carrier protein synthetase; beta-ketoacyl-[acyl carrier protein] synthase; beta-ketoacylsynthase; condensing enzyme (ambiguous); 3-ketoacyl-acyl carrier protein synthase; fatty acid condensing enzyme; acyl-malonyl(acyl-carrier-protein)-condensing enzyme; acyl-malonyl acyl carrier protein-condensing enzyme; beta-ketoacyl acyl carrier protein synthase; 3-oxoacyl-[acyl-carrier-protein] synthase; 3-oxoacyl:ACP synthase I; KASI; KAS I; FabF1; FabB; acyl-[acyl-carrier-protein]:malonyl-[acyl-carrier-protein] C-acyltransferase (decarboxylating)

Comment
* This enzyme is responsible for the chain-elongation step of dissociated (type II) fatty-acid biosynthesis, i.e. the addition of two C atoms to the fatty-acid chain. Escherichia coli mutants that lack this enzyme are deficient in unsaturated fatty acids. The enzyme can use fatty acyl thioesters of ACP (C2 to C16) as substrates, as well as fatty acyl thioesters of Co-A (C4 to C16) [4]. The substrate specificity is very similar to that of EC 2.3.1.179, beta-ketoacyl-ACP synthase II, with the exception that the latter enzyme is far more active with palmitoleoyl-ACP (C16Delta9) as substrate, allowing the organism to regulate its fatty-acid composition with changes in temperature [4,5].

Orthologs
* 3-oxoacyl-[acyl-carrier-protein] synthase I (fabB, K00647): E. coli fabB

History
* EC 2.3.1.41 created 1972, modified 2006

References
* Alberts AW et al. Acetyl-CoA acyl carrier protein transacylase. Methods Enzymol 14:50-53 (1969)
* Prescott DJ and Vagelos PR. Acyl carrier protein. Adv Enzymol Relat Areas Mol Biol 36:269-311 (1972) PMID:4561013
* Toomey RE and Wakil SJ. Studies on the mechanism of fatty acid synthesis. XVI. Preparation and general properties of acyl-malonyl acyl carrier protein-condensing enzyme from Escherichia coli. J Biol Chem 241:1159-65 (1966) PMID:5327099
* D'Agnolo G et al. Multiple forms of beta-ketoacyl-acyl carrier protein synthetase in Escherichia coli. J Biol Chem 250:5289-94 (1975) PMID:237914
* Garwin JL et al. Structural, enzymatic, and genetic studies of beta-ketoacyl-acyl carrier protein synthases I and II of Escherichia coli. J Biol Chem 255:11949-56 (1980) PMID:7002930
* Wang H and Cronan JE. Functional replacement of the FabA and FabB proteins of Escherichia coli fatty acid synthesis by Enterococcus faecalis FabZ and FabF homologues. J Biol Chem 279:34489-95 (2004) PMID:15194690
* Cronan JE Jr and Rock CO. Biosynthesis of membrane lipids. In: Neidhardt FC (ed). Escherichia coli and Salmonella: Cellular and Molecular Biology. 2nd ed. Vol. 1. Washington, DC: ASM Press; 1996. p. 612-636.
